OASL: pathway-derived functional interactions
Reactome functional interaction network. Organism: Homo sapiens.

- OASL is functionally linked, without direction, to [same complex, shared input] RIGI.